rhodioloside
Rattus norvegicus, Comparative Toxicogenomics Database, MeSH C009172

Rhodioloside results in increased expression of protein:
- Bcl2, Cat, Sod2 (PMID 24072175)

Rhodioloside results in increased expression of mRNA:
- Cat, Sod2 (PMID 24072175)

Interactions in context:
- rhodioloside inhibits the reaction [Isoflurane results in increased activity of ACHE protein] (PMID 28084090)
- 2-(4-morpholinyl)-8-phenyl-4H-1-benzopyran-4-one inhibits the reaction [rhodioloside inhibits the reaction [Colistin results in decreased phosphorylation of AKT1 protein]] (PMID 28465020)
- rhodioloside inhibits the reaction [Colistin results in decreased phosphorylation of AKT1 protein] (PMID 28465020)
- rhodioloside inhibits the reaction [Hydrogen Peroxide results in increased expression of BAK1 protein] (PMID 39109685)
- 2-(4-morpholinyl)-8-phenyl-4H-1-benzopyran-4-one inhibits the reaction [rhodioloside inhibits the reaction [Colistin results in increased expression of BAX protein]] (PMID 28465020)
- rhodioloside inhibits the reaction [cobaltous chloride results in increased expression of BAX protein] (PMID 21499890)
- rhodioloside inhibits the reaction [Colistin results in increased expression of BAX protein] (PMID 28465020)
- rhodioloside inhibits the reaction [Doxorubicin results in increased expression of BAX mRNA] (PMID 24072175)
- rhodioloside inhibits the reaction [Doxorubicin results in increased expression of BAX protein] (PMID 24072175)
- 2-(4-morpholinyl)-8-phenyl-4H-1-benzopyran-4-one inhibits the reaction [rhodioloside inhibits the reaction [Colistin results in decreased expression of BCL2 protein]] (PMID 28465020)
- rhodioloside inhibits the reaction [Colistin results in decreased expression of BCL2 protein] (PMID 28465020)
- rhodioloside inhibits the reaction [Doxorubicin results in decreased expression of BCL2 mRNA] (PMID 24072175)
- rhodioloside inhibits the reaction [Glucose results in increased expression of CASP1 protein] (PMID 29031534)
- 2-(4-morpholinyl)-8-phenyl-4H-1-benzopyran-4-one inhibits the reaction [rhodioloside inhibits the reaction [Colistin results in increased activity of and results in increased cleavage of CASP3 protein]] (PMID 28465020)
- rhodioloside inhibits the reaction [Colistin results in increased activity of and results in increased cleavage of CASP3 protein] (PMID 28465020)
- rhodioloside inhibits the reaction [Doxorubicin results in increased cleavage of CASP3 protein] (PMID 24072175)
- rhodioloside inhibits the reaction [Hydrogen Peroxide results in increased expression of and results in increased cleavage of CASP3 protein] (PMID 39109685)
- rhodioloside inhibits the reaction [[manganese chloride results in increased abundance of Manganese] which results in increased cleavage of CASP3 protein] (PMID 30991096)
- U 0126 inhibits the reaction [rhodioloside inhibits the reaction [Hydrogen Peroxide results in increased expression of CASP3 protein]] (PMID 39109685)
- rhodioloside inhibits the reaction [Glucose results in increased expression of CERT1 mRNA] (PMID 29031534)
- rhodioloside inhibits the reaction [Isoflurane results in decreased activity of CHAT protein] (PMID 28084090)
- rhodioloside inhibits the reaction [[cobaltous chloride co-treated with NGF protein] results in increased expression of DDIT4 mRNA] (PMID 24989011)
- rhodioloside inhibits the reaction [[cobaltous chloride co-treated with NGF protein] results in increased expression of DDIT4 protein] (PMID 24989011)
- rhodioloside inhibits the reaction [Hydrogen Peroxide results in increased expression of FADD protein] (PMID 39109685)
- rhodioloside inhibits the reaction [Glucose results in increased expression of FN1 mRNA] (PMID 29031534)
- R 59949 inhibits the reaction [rhodioloside promotes the reaction [cobaltous chloride results in increased expression of and affects the localization of HIF1A protein]] (PMID 21499890)
- [rhodioloside co-treated with cobaltous chloride co-treated with NGF protein] results in decreased expression of HIF1A mRNA (PMID 24989011)
- rhodioloside inhibits the reaction [[cobaltous chloride co-treated with NGF protein] results in increased expression of HIF1A protein] (PMID 24989011)
- rhodioloside inhibits the reaction [Hydrogen Peroxide results in increased expression of HIF1A protein] (PMID 39109685)
- rhodioloside promotes the reaction [cobaltous chloride results in increased expression of and affects the localization of HIF1A protein] (PMID 21499890)
- rhodioloside inhibits the reaction [Isoflurane results in increased expression of IL1B protein] (PMID 28084090)
- [rhodioloside co-treated with Hydrogen Peroxide] results in increased phosphorylation of MAPK1 protein (PMID 39109685)
- [rhodioloside co-treated with Hydrogen Peroxide] results in increased phosphorylation of MAPK3 protein (PMID 39109685)
- Everolimus inhibits the reaction [rhodioloside inhibits the reaction [[cobaltous chloride co-treated with NGF protein] results in decreased phosphorylation of MTOR protein]] (PMID 24989011)
- rhodioloside inhibits the reaction [[cobaltous chloride co-treated with NGF protein] results in decreased phosphorylation of MTOR protein] (PMID 24989011)
- Everolimus inhibits the reaction [rhodioloside inhibits the reaction [[cobaltous chloride co-treated with NGF protein] results in decreased phosphorylation of RPS6KB1 protein]] (PMID 24989011)
- rhodioloside inhibits the reaction [[cobaltous chloride co-treated with NGF protein] results in decreased phosphorylation of RPS6KB1 protein] (PMID 24989011)
- rhodioloside inhibits the reaction [Glucose results in increased expression of NLRP3 protein] (PMID 29031534)
- rhodioloside inhibits the reaction [Doxorubicin results in increased expression of NOX1 mRNA] (PMID 24072175)
- rhodioloside inhibits the reaction [[Oxygen co-treated with Glucose deficiency] results in decreased expression of PRKAR2B protein] (PMID 24726522)
- rhodioloside inhibits the reaction [Glucose results in increased expression of PYCARD protein] (PMID 29031534)
- rhodioloside inhibits the reaction [cobaltous chloride results in increased expression of RELA protein] (PMID 21499890)
- rhodioloside inhibits the reaction [Paraquat results in increased expression of TGFB1 mRNA] (PMID 25674253)
- rhodioloside inhibits the reaction [Paraquat results in increased expression of TGFB1 protein] (PMID 25674253)
- rhodioloside inhibits the reaction [Isoflurane results in increased expression of TNF protein] (PMID 28084090)
- rhodioloside inhibits the reaction [Glucose results in increased expression of TXNIP protein] (PMID 29031534)

Effects on cell and tissue processes:
- rhodioloside inhibits the reaction [[Isoflurane affects acetylcholine metabolic process] which results in decreased abundance of Acetylcholine], in Hippocampus (PMID 28084090)
- 2-(4-morpholinyl)-8-phenyl-4H-1-benzopyran-4-one inhibits the reaction [rhodioloside inhibits the reaction [Colistin results in increased apoptotic process]], in Schwann Cells, Cell Line, Transformed (PMID 28465020)
- rhodioloside inhibits the reaction [1-Methyl-4-phenylpyridinium results in increased apoptotic process], in PC12 Cells (PMID 28465020)
- rhodioloside inhibits the reaction [Colistin results in increased apoptotic process], in Schwann Cells, Cell Line, Transformed (PMID 28465020)
- rhodioloside inhibits the reaction [[manganese chloride results in increased abundance of Manganese] which results in increased apoptotic process], in Cochlea, Hair Cells, Auditory (PMID 30991096)
- rhodioloside results in decreased bone resorption, in Bone and Bones (PMID 24055767)
- rhodioloside inhibits the reaction [[Oxygen co-treated with Glucose deficiency] results in increased calcium ion import], in Hippocampus, Neurons, Cells, Cultured (PMID 24726522)
- rhodioloside inhibits the reaction [Hydrogen Peroxide results in increased cell death], in Myocytes, Cardiac, Cell Line, Transformed (PMID 28465020)
- rhodioloside inhibits the reaction [Glucose results in increased cell population proliferation], in Cell Line (PMID 29031534)
- rhodioloside inhibits the reaction [Hydrogen Peroxide results in decreased cellular metabolic process], in Embryo, Mammalian, Heart, Muscle Cells, Cell Line, Transformed (PMID 39109685)
- U 0126 inhibits the reaction [rhodioloside inhibits the reaction [Hydrogen Peroxide results in decreased cellular metabolic process]], in Embryo, Mammalian, Heart, Muscle Cells, Cell Line, Transformed (PMID 39109685)
- rhodioloside inhibits the reaction [Isoflurane results in decreased cognition] (PMID 28084090)
- rhodioloside results in increased dopaminergic neuron differentiation, in Mesoderm, Stem Cells (PMID 24929042)
- rhodioloside inhibits the reaction [Isoflurane results in decreased glutathione peroxidase activity], in Hippocampus (PMID 28084090)
- rhodioloside inhibits the reaction [[manganese chloride results in increased abundance of Manganese] which affects homeostasis of number of cells within a tissue], in Cochlea, Hair Cells, Auditory (PMID 30991096)
- rhodioloside inhibits the reaction [[manganese chloride results in increased abundance of Manganese] which affects homeostasis of number of cells within a tissue], in Cochlea, Nerve Fibers (PMID 30991096)
- rhodioloside inhibits the reaction [[manganese chloride results in increased abundance of Manganese] which affects homeostasis of number of cells within a tissue], in Cochlea, Spiral Ganglion, Neurons (PMID 30991096)
- rhodioloside inhibits the reaction [Glucose results in increased lipid catabolic process], in Cell Line (PMID 29031534)
- rhodioloside inhibits the reaction [[Isoflurane affects lipid catabolic process] which results in increased abundance of Malondialdehyde], in Hippocampus (PMID 28084090)
- rhodioloside inhibits the reaction [Doxorubicin results in increased membrane lipid catabolic process], in Embryo, Mammalian, Myocytes, Cardiac, Cells, Cultured (PMID 24072175)
- R 59949 inhibits the reaction [rhodioloside inhibits the reaction [cobaltous chloride results in increased positive regulation of apoptotic process]], in Cerebral Cortex, Neurons, Cells, Cultured (PMID 21499890)
- rhodioloside inhibits the reaction [cobaltous chloride results in increased positive regulation of apoptotic process], in Cerebral Cortex, Neurons, Cells, Cultured (PMID 21499890)
- rhodioloside inhibits the reaction [Doxorubicin results in increased positive regulation of apoptotic process], in Embryo, Mammalian, Myocytes, Cardiac, Cells, Cultured (PMID 24072175)
- rhodioloside inhibits the reaction [Doxorubicin results in increased positive regulation of necrotic cell death], in Embryo, Mammalian, Myocytes, Cardiac, Cells, Cultured (PMID 24072175)
- R 59949 inhibits the reaction [rhodioloside inhibits the reaction [cobaltous chloride results in increased positive regulation of reactive oxygen species biosynthetic process]], in Cerebral Cortex, Neurons, Cells, Cultured (PMID 21499890)
- rhodioloside inhibits the reaction [cobaltous chloride results in increased positive regulation of reactive oxygen species biosynthetic process], in Cerebral Cortex, Neurons, Cells, Cultured (PMID 21499890)
- rhodioloside inhibits the reaction [Doxorubicin results in increased positive regulation of reactive oxygen species biosynthetic process], in Embryo, Mammalian, Myocytes, Cardiac, Cells, Cultured (PMID 24072175)
- rhodioloside inhibits the reaction [Colistin results in increased reactive oxygen species biosynthetic process], in Schwann Cells, Cell Line, Transformed (PMID 28465020)
- rhodioloside inhibits the reaction [Glucose results in increased reactive oxygen species biosynthetic process], in Cell Line (PMID 29031534)
- rhodioloside inhibits the reaction [[manganese chloride results in increased abundance of Manganese] which results in increased reactive oxygen species biosynthetic process], in Cochlea, Hair Cells, Auditory (PMID 30991096)
- 2-(4-morpholinyl)-8-phenyl-4H-1-benzopyran-4-one inhibits the reaction [rhodioloside inhibits the reaction [Colistin results in increased release of cytochrome c from mitochondria]], in Schwann Cells, Cell Line, Transformed (PMID 28465020)
- rhodioloside inhibits the reaction [Colistin results in increased release of cytochrome c from mitochondria], in Schwann Cells, Cell Line, Transformed (PMID 28465020)
- rhodioloside inhibits the reaction [Colistin results in decreased superoxide dismutase activity], in Schwann Cells, Cell Line, Transformed (PMID 28465020)
- rhodioloside inhibits the reaction [Glucose results in decreased superoxide dismutase activity], in Cell Line (PMID 29031534)
- rhodioloside inhibits the reaction [Isoflurane results in decreased superoxide dismutase activity], in Hippocampus (PMID 28084090)
